A glycan

Properties:
Mass: 2019.8 (Asn)
Composition: (Gal)1 (GlcNAc)3 (LFuc)1 (Man)5 (Neu5Ac)1 (Asn)1

Name of this glycan: (Gal)1 (GlcNAc)3 (LFuc)1 (Man)5 (Neu5Ac)1 (Asn)1
KEGG glycan G11944

Cross-references:
CCSD
GlyTouCan: G71153ZE
JCGGDB: JCGG-STR028964
